PRSS23 (protease, serine, 23)
Signalling relations curated in SPIKE. Organism: Homo sapiens.

Interacts with: FXR1 (IP) [PMID 16169070]; ACTG1 (IP) [PMID 16169070]; RPL4 (Y2H) [PMID 17145710]; CHP1 (Y2H) [PMID 16169070]; PDK1 (Y2H) [PMID 16169070]; RECQL4 (IP) [PMID 16169070]; PDPK1 (IP) [PMID 16169070]; TRAPPC4 (IP) [PMID 16169070]; GRK6 (IP) [PMID 16169070]; NIPBL (IP) [PMID 16169070]; HSPA4 (IP) [PMID 16169070, 16713569]; B2M (IP) [PMID 16169070]; PHF23 (Y2H) [PMID 16169070, 17145710]; EFNA3 (IP) [PMID 16169070]; MAPK8IP2 (IP) [PMID 16169070]; ACTB (Y2H) [PMID 17145710]; PPIA (IP) [PMID 16169070]; NOC4L (Y2H) [PMID 16169070, 17145710]; NCAPD3 (Y2H) [PMID 16169070]; SHMT1 (IP) [PMID 16169070]; GATD1 (Y2H) [PMID 16169070, 17145710]; RACGAP1 (IP) [PMID 16169070]; SLC25A6 (IP) [PMID 16169070]; TCF12 (IP) [PMID 16169070]; ENOSF1 (Y2H) [PMID 16169070]
Interacts with: TMEM222 (Y2H) [PMID 16169070, 17145710]; ODF2L (Y2H) [PMID 16169070, 17145710]